CWC22: pathway-derived functional interactions
Reactome functional interaction network. Organism: Homo sapiens.

- CWC22 acts on [catalysis, same complex, shared input] C9ORF78, CACTIN, CASC3, CWC25, DDX41, DHX35, DHX38, DHX8, FAM32A, FAM50A, GPATCH1, LENG1, MAGOH, MAGOHB, NKAP, NSRP1, PPIG, PPIL4, PPWD1, PRKRIP1, PRPF18, RBM8A, SDE2, SLU7, STEEP1, SYF2, UPF3B, WDR70, YJU2.
- CWC22 acts on [catalysis, shared input] CWF19L2, GCFC2, TFIP11.
- CWC22 acts on and is acted on by [catalysis, same complex, shared input] DHX15.
- CWC22 is acted on by [catalysis, same complex, shared input] ACIN1, ALYREF, BUD13, CDC40, CHERP, DDX23, DDX39B, DDX42, DDX46, DDX5, DHX9, EFTUD2, FUS, GTF2F1, GTF2F2, HNRNPA1, HNRNPA2B1, HNRNPA3, HNRNPC, HNRNPD, HNRNPF, HNRNPH1, HNRNPH2, HNRNPK, HNRNPL, HNRNPM, HNRNPR, HNRNPU, MFAP1, MTREX, NCBP1, NCBP2, PCBP1, PCBP2, PHF5A, PNN, POLR2A, POLR2B, POLR2C, POLR2D, POLR2E, POLR2F, POLR2G, POLR2H, POLR2I, POLR2J, POLR2K, POLR2L, PQBP1, PRPF6, PRPF8, PTBP1, PUF60, RBM10, RBM17, RBMX, RBMX2, RNPS1, SAP18, SF3A1, SF3A2, SF3A3, SF3B1, SF3B2, SF3B3, SF3B4, SF3B5, SF3B6, SMNDC1, SNIP1, SNRNP200, SNRNP40, SNRPA1, SNRPB, SNRPB2, SNRPD1, SNRPD2, SNRPD3, SNRPE, SNRPF, SNRPG, SNRPN, SRRM1, SRRM2, SRRT, SRSF1, SRSF10, SRSF11, SRSF12, SRSF2, SRSF3, SRSF4, SRSF5, SRSF6, SRSF7, SRSF8, SRSF9, TRA2B, TXNL4A, U2AF1, U2AF1L4, U2AF2, U2SURP, WBP11, YBX1.
- CWC22 is acted on by [catalysis, shared input] IK, PRPF38A, SMU1, TCERG1, UBL5, WBP4, ZMAT2.
- CWC22 is functionally linked, without direction, to [same complex, shared input] AQR, BCAS2, BUD31, CCDC12, CDC5L, CRNKL1, CTNNBL1, CWC15, CWC27, DHX16, EIF4A3, GPKOW, HSPA8, ISY1, PLRG1, PPIE, PPIL1, PPIL2, PPIL3, PRCC, PRPF19, RBM22, RNF113A, SNW1, XAB2, ZNF830.
- CWC22 is functionally linked, without direction, to [same complex] CCAR1, CD2BP2, CLP1, CPSF1, CPSF2, CPSF3, CPSF4, CPSF6, CPSF7, CSTF1, CSTF2, CSTF2T, CSTF3, DNAJC8, ELAVL1, ELAVL2, FIP1L1, HNRNPA0, HNRNPUL1, NUDT21, PABPN1, PAPOLA, PCF11, RBM5, SUGP1, SYMPK, WDR33.